mirlet7a-2 (ZFIN:ZDB-MIRNAG-041228-7)
Organism: Danio rerio
Type: Gene Ontology causal activity model

Annotated activities:
- mirlet7a-2 has no recorded molecular function [no data found: GO_REF:0000015]
- mirlet7a-2 acts causally upstream of or within miRNA-mediated post-transcriptional gene silencing [author statement without traceable support: PMID 12624257]
Other statements:
- mirlet7a-2 has no recorded location [no data found: GO_REF:0000015]